YAP drug targets
Hippo/YAP Signaling Pathway: A Promising Therapeutic Target in Bone Paediatric Cancers?. Sarah Morice, et al. Cancers (Basel). 2020 Mar;12(3):645. PMC7139637, F4

YAP drug targets. Verteporfin blocks YAP (yes-associated protein) signaling pathway either by decreasing YAP expression or by inhibiting YAP–TEAD (transcriptional enhanced associate domain) interactions. Dasatinid decreases LATS1/2 (large tumor suppressor 1/2) phosphorylation and activity driven by Src activity. JQ1 blocks YAP driven BRD4 (bromodomain-containing protein 4) activity by inhibiting BRD4 association to chromatin (Ac: Acetylations).

Text mining of the figure suggests these Homo sapiens genes: MST1, LATS1, LATS2, SRC, BRD4
